a terminal thioesterase domain (cpd48968) in ModelSEED biochemistry

formula C3H6NO2R2, charge 1; SMILES *[NH2+][C@@H](CO)C(*)=O

Synonyms: TE domain; a terminal TE domain

MetaCyc Thioesterase-Domain

Formed in:
- (D-Hiv-D-Val-L-Lac-L-Val)3-[thioesterase domain] <=> valinomycin + a terminal thioesterase domain (rxn58673)
Consumed in:
- D-Hiv-D-Val-L-Lac-L-Val-[valyl-carrier protein] + a terminal thioesterase domain <=> a holo-[valyl-carrier protein] + D-Hiv-D-Val-L-Lac-L-Val-[thioesterase domain] (rxn58206)